Organism: Escherichia coli str. K-12 substr. MG1655
Source: Abasy Atlas
Method: natural decomposition of the regulatory network into locally independent modules

Genes:
- malI: MalI DNA-binding transcriptional repressor
- malX: MalX PTS permease
- malY: bifunctional β-cystathionase, PLP-dependent and regulator of maltose regulon

Regulatory module: Module M1: maltose transport
Enriched processes: maltose transport (GO:0015768, q = 3.9e-02); negative regulation of sequence-specific DNA binding transcription factor activity (GO:0043433, q = 2.1e-02)
